Compound: Dihydro-beta-erythroidine
KEGG compound C13682

Properties
- Formula: C16H21NO3
- Exact mass: 275.1521
- Mol weight: 275.3428

Classification
- Phytochemical compounds > Alkaloids > Alkaloids derived from tyrosine > Isoquinoline alkaloids

Cross-references
- CAS: 23255-54-1
- PubChem: 586273
- ChEBI: 34705
- PDB-CCD: IZN[PDBj]
- NIKKAJI: J16.035K
